Organism: Homo sapiens
Category: Metabolite Pathway / Drug Metabolism

Summary:
Azathioprine is a purine antimetabolite prodrug that exerts cytotoxic effects via three mechanisms: via incorporation of thiodeoxyguanosine triphosphate into DNA and thioguanosine triphosphate into RNA, inhibition of de novo synthesis of purine nucleotides, and inhibition of Ras-related C3 botulinum toxin substrate 1, which induces apoptosis of activated T cells. Azathioprine is first converted _in vivo_ to mercaptopurine in the liver. Mercaptopurine then travels through the bloodstream and is transported into cells via nucleoside transporters. Mercaptopurine is converted to thioguanosince diphosphate through a series of metabolic reactions that produces the metabolic intermediates, thioinosine 5’-monophosphate, thioxanthine monophosphate, and thioguanosine monophosphate. Thioguanosine diphosphate is then converted via a thiodeoxyguanosine diphosphate intermediate to thiodeoxyguanosine triphosphate, which is incorporated into DNA. Thioguanosine diphosphate is also converted to thioguanosine triphosphate which is incorporated into RNA. The thioguanosine triphosphate metabolite also inhibits Ras-related C3 botulinum toxin substrate 1, a plasma membrane-associated small GTPase that regulates cellular processes, inducing apoptosis in activated T cells. Finally, de novo synthesis of purine nucleotides is inhibited by the methyl-thioinosine 5’-monophosphate metabolite, which inhibits amidophosphoribosyl-transferase, the enzyme that catalyzes one of the first steps in this pathway.

Metabolites:
1-Methyl-4-nitroimidazole; Azathioprine; Mercaptopurine

Reactions and transport:
1. Azathioprine => Mercaptopurine + 1-Methyl-4-nitroimidazole; in Cytoplasm

Linked pathways:
Mercaptopurine Pathway (SMP0000609) via Mercaptopurine

References:
PMID 18506437, PMID 18685564

Pathway: Azathioprine Metabolism Pathway (SMP0000645, PW000621)